Organism: Burkholderia cenocepacia (strain HI2424)

Sub-pathway: oxaloacetate from (S)-malate (quinone route)
Step 1 of 1: Probable malate:quinone oxidoreductase, gene mqo (Bcen2424_3168), UniProt A0AWY9, EC 1.1.5.4
  (S)-malate + a quinone = a quinol + oxaloacetate [RHEA:46012]
  Cofactors: FAD
  Evidence for the pathway: by sequence model

Sub-pathway: succinate from succinyl-CoA (ligase route)
Step 1 of 1: Succinate--CoA ligase [ADP-forming] subunit beta, gene sucC (Bcen2424_2649), UniProt A0KA72, EC 6.2.1.5
  succinyl-CoA + ADP + phosphate => succinate + ATP + CoA [RHEA:17661]
  succinyl-CoA + GDP + phosphate => GTP + succinate + CoA [RHEA:22120]
  Cofactors: Mg(2+)
  Function: Succinyl-CoA synthetase functions in the citric acid cycle (TCA), coupling the hydrolysis of succinyl-CoA to the synthesis of either ATP or GTP and thus represents the only step of substrate-level phosphorylation in the TCA. The beta subunit provides nucleotide specificity of the enzyme and binds the substrate succinate, while the binding sites for coenzyme A and phosphate are found in the alpha subunit.
  Evidence for the pathway: by sequence model

Pathway: tricarboxylic acid cycle (carbohydrate metabolism) in Burkholderia cenocepacia (strain HI2424).
